Ligand: H2-M10.2
Organism: Mus musculus

Receptors in cell-cell communication lists:
1. Cd8a (T-cell surface glycoprotein CD8 alpha chain): listed by CellChatDB v2; MHC-I signalling; cell-cell contact; KEGG: mmu04514
2. Cd8b1: listed by CellChatDB v2; MHC-I signalling; cell-cell contact; KEGG: mmu04514